A KEGG ortholog group

[Pathways]
Ribosome biogenesis in eukaryotes (map03008)

[Functional classification]
KEGG Orthology (KO) > Brite Hierarchies > Protein families: genetic information processing > Ribosome biogenesis
KEGG Orthology (KO) > Brite Hierarchies > Protein families: genetic information processing > Transfer RNA biogenesis
KEGG Orthology (KO) > Brite Hierarchies > Protein families: genetic information processing > Mitochondrial biogenesis
Enzymes > 3. Hydrolases > 3.1  Acting on ester bonds > 3.1.26  Endoribonucleases producing 5'-phosphomonoesters > 3.1.26.5  ribonuclease P
Ribosome biogenesis > Eukaryotic type > Pre-60S particles > RNases > RNase MRP
Transfer RNA biogenesis > Eukaryotic type > 5'processing factors > Ribonucrease P
Mitochondrial biogenesis > Mitochondrial DNA transcription, translation, and replication factors > Mitochondrial transcription and translation factors > RNase MRP

Name of this ortholog: ribonuclease P protein subunit POP4
KEGG ortholog K03538
Symbol: POP4, RPP29
EC: 3.1.26.5

[Genes in model organisms]
Homo sapiens (human): POP4
Mus musculus (house mouse): Pop4
Drosophila melanogaster (fruit fly): Pop4
Caenorhabditis elegans (nematode): popl-4
Saccharomyces cerevisiae (budding yeast): POP4
Arabidopsis thaliana (thale cress): POP4
Rattus norvegicus (rat): Pop4
Danio rerio (zebrafish): pop4
Schizosaccharomyces pombe (fission yeast): pop4
Oryza sativa japonica (Japanese rice): 4339079

[Cross-references]
COG: COG1588
GO: 0004526

[References]
Jarrous N et al. Rpp14 and Rpp29, two protein subunits of human ribonuclease P. RNA 5:153-7 (1999) doi:10.1017/s135583829800185x
Esakova O and Krasilnikov AS. Of proteins and RNA: the RNase P/MRP family. RNA 16:1725-47 (2010) doi:10.1261/rna.2214510
